# UDP-N-acetyl-D-galactosamine + G00388 <=> UDP + G05309
KEGG reaction R07610

Equation
UDP-N-acetyl-D-galactosamine + G00388 <=> UDP + G05309

Enzymes
  N-acetyl-beta-glucosaminyl-glycoprotein 4-beta-N-acetylgalactosaminyltransferase (EC 2.4.1.244)

Orthologs
  beta-1,4-N-acetylgalactosaminyltransferase 3 (B4GALNT3, K09656): human B4GALNT3
  beta-1,4-N-acetylgalactosaminyltransferase 4 (B4GALNT4, K09657): human B4GALNT4
